L-isoleucine biosynthesis in Azoarcus olearius

Class: Amino-acid biosynthesis

Sub-pathway: L-isoleucine from 2-oxobutanoate
Step 2 of 4: Ketol-acid reductoisomerase (NADP(+)), gene ilvC (azo3156), UniProt A1KAB7, EC 1.1.1.86
  (2R)-2,3-dihydroxy-3-methylbutanoate + NADP(+) = (2S)-2-acetolactate + NADPH + H(+) [RHEA:22068]
  (2R,3R)-2,3-dihydroxy-3-methylpentanoate + NADP(+) = (S)-2-ethyl-2-hydroxy-3-oxobutanoate + NADPH + H(+) [RHEA:13493]
  Cofactors: Mg(2+)
  Function: Involved in the biosynthesis of branched-chain amino acids (BCAA). Catalyzes an alkyl-migration followed by a ketol-acid reduction of (S)-2-acetolactate (S2AL) to yield (R)-2,3-dihydroxy-isovalerate. In the isomerase reaction, S2AL is rearranged via a Mg-dependent methyl migration to produce 3-hydroxy-3-methyl-2-ketobutyrate (HMKB). In the reductase reaction, this 2-ketoacid undergoes a metal-dependent reduction by NADPH to yield (R)-2,3-dihydroxy-isovalerate.
  Evidence for the pathway: by sequence model
Step 3 of 4: Dihydroxy-acid dehydratase, gene ilvD (azo0632), UniProt A1K344, EC 4.2.1.9
  (2R)-2,3-dihydroxy-3-methylbutanoate => 3-methyl-2-oxobutanoate + H2O [RHEA:24809]
  (2R,3R)-2,3-dihydroxy-3-methylpentanoate => (S)-3-methyl-2-oxopentanoate + H2O [RHEA:27694]
  Cofactors: [2Fe-2S] cluster, Mg(2+)
  Function: Functions in the biosynthesis of branched-chain amino acids. Catalyzes the dehydration of (2R,3R)-2,3-dihydroxy-3-methylpentanoate (2,3-dihydroxy-3-methylvalerate) into 2-oxo-3-methylpentanoate (2-oxo-3-methylvalerate) and of (2R)-2,3-dihydroxy-3-methylbutanoate (2,3-dihydroxyisovalerate) into 2-oxo-3-methylbutanoate (2-oxoisovalerate), the penultimate precursor to L-isoleucine and L-valine, respectively.
  Evidence for the pathway: by sequence model
